Regulon: NrdR regulon
Species: Bacillus subtilis subsp. subtilis str. 168
Database: RegPrecise 3
Biological process: Deoxyribonucleotide biosynthesis
Effector: Deoxyribonucleotides
Regulator family: NrdR
Regulator locus tag: BSU29000
Regulog: NrdR - Bacillales
Regulator type: Transcription factor
Regulation mode: repressor
Size: 4 genes in 1 operons
Method: comparative genomics reconstruction; positions are relative to the first gene's start codon

Regulated operons:
Operon nrdI-nrdE-nrdF-ymaB
  Sites: AATCTATATATTGTGT at -92 (score 5.5); ATACTATATATAGTGT at -59 (score 5.9)
  nrdI (BSU17370): Ribonucleotide reduction protein NrdI
  nrdE (BSU17380): Ribonucleotide reductase of class Ib (aerobic), alpha subunit (EC 1.17.4.1)
  nrdF (BSU17390): Ribonucleotide reductase of class Ib (aerobic), beta subunit (EC 1.17.4.1)
  ymaB (BSU17400): Putative enzyme involved in deoxyribonucleotide synthesis
